Level of organisation: Molecular
Cell type: eukaryotic cell
Component: process gene expression (GO:0010467), action decreased
Downstream events: Impaired inguinoscrotal testicular descent phase
Taxa (evidence): mammals (moderate)
Life stages: Development (moderate)
Sex: Unspecific (moderate)

Name: Decreased, Insulin-like peptide 3 (INSL3)
Key event 2214, AOP-Wiki

Part of:
- Decreased Insulin-like peptide 3 (INSL3) leads to Malformation, cryptorchidism - maldescended testis (AOP 528, as key event)

How it works:
Insulin-like peptide 3 (INSL3) has been studied for roles during development. In animals that have a sexually dimorphic position of gonads, a key developmental pathway is reproductive tissue and organ development that differs between males and females. Improper signaling inhibits sexual differentiation of reproductive tissue resulting in abnormal reproductive organs. Particularly focus for INSL3 has been placed on decreased INSL3 gene expression in Leydig cells and failure of male development of the cranial suspensory ligament and the gubernaculum, resulting in cryptorchidism (Nef and Parada 1999, Zimmerman et al. 1999, Kaftanovskaya et al. 2011). Evidence suggests that INSL3 activates the GREAT (LGR8) receptor (Bogatcheva et al. 2003). Targeted disruption of INSL3 through toxicant exposure has been used in laboratory mammal studies to further investigate resulting effects (from phthalates see Wilson et al. 2004; Wilson et al. 2007).

How it is measured or detected:
INSL3 is measured by changes in gene expression (via real time PCR) and protein (via Western blotting or enzyme immunoassays) levels.

Taxonomic applicability:
Life Stage: Predominantly studied during development; likely present during all lifestages.
Sex: Applies to both males and females.
Taxonomic: Most representative studies have been done in mammals (humans, lab mice, lab rats); plausible for all vertebrates.

References:
Bogatcheva, N.V., Truong, A., Feng, S., Engel, W., Adham, I.M., and Agoulnik, A.I. 2003. GREAT/LGR8 Is the Only Receptor for Insulin-Like 3 Peptide. Molecular Endocrinology 17(12):2639–2646.
Kaftanovskaya, E.M., Feng, S., Huang, Z., Tan, Y., Barbara, A.M., Kaur, S., Troung, A., Gorlov, I.P., and Agoulnik, A.I. 2011. Suppression of Insulin-Like3 Receptor Reveals the Role of β-Catenin and Notch Signaling in Gubernaculum Development. Molecular Endocrinology 25: 170–183.
Nef, S. and Parada, L.F. 1999. Cryptorchidism in mice mutant for Insl3. Nature Genetics 22: 295-299.
Wilson, V.S., Lambright, C., Furr, J., Ostby, J., Wood, C., Held, G., and Gray, Jr., L.E. 2004. Phthalate ester-induced gubernacular lesions are associated with reduced insl3 gene expression in the fetal rat testis. Toxicology Letters 146: 207–215.
Wilson, V.S., Howdeshell, K.L., Lambright, C.S., Furr, J., and Gray, Jr., L.E. 2007. Differential expression of the phthalate syndrome in male Sprague–Dawley and Wistar rats after in utero DEHP exposure. Toxicology Letters 170: 177–184.
Zimmermann, S., Steding, G., Emmen, J.M.A., Brinkmann, A.O., Nayernia, K., Holstein, A.F., Engel, W., and Adham, I.M. 1999. Targeted Disruption of the Insl3 Gene Causes Bilateral Cryptorchidism. Molecular Endocrinology 13(5): 681-691.
NOTE: Italics indicate edits from John Frisch